GlcMan9GlcNAc2-proteins (cpd36981) in ModelSEED biochemistry

formula C80H133N4O62R2, charge 1; SMILES *[NH2+][C@@H](CC(=O)N[C@@H]1O[C@H](CO)[C@@H](O[C@@H]2O[C@H](CO)[C@@H](O[C@@H]3O[C@H](CO[C@H]4O[C@H](CO[C@H]5O[C@H](CO)[C@@H](O)[C@H](O)[C@@H]5O[C@H]5O[C@H](CO)[C@@H](O)[C@H](O)[C@@H]5O)[C@@H](O)[C@H](O[C@H]5O[C@H](CO)[C@@H](O)[C@H](O)[C@@H]5O[C@H]5O[C@H](CO)[C@@H](O)[C@H](O)[C@@H]5O)[C@@H]4O)[C@@H](O)[C@H](O[C@H]4O[C@H](CO)[C@@H](O)[C@H](O)[C@@H]4O[C@H]4O[C@H](CO)[C@@H](O)[C@H](O)[C@@H]4O[C@H]4O[C@H](CO)[C@@H](O)[C@H](O[C@H]5O[C@H](CO)[C@@H](O)[C@H](O)[C@H]5O)[C@@H]4O)[C@@H]3O)[C@H](O)[C@H]2NC(C)=O)[C@H](O)[C@H]1NC(C)=O)C(*)=O

Synonyms: GlcMan9(GlcNAc)2-[protein]; N(4)-(alpha-D-Glc-(1->3)-alpha-D-Man-(1->2)-alpha-D-Man-(1->2)-alpha-D-Man-(1->3)-[alpha-D-Man-(1->2)-alpha-D-Man-(1->3)-[alpha-D-Man-(1->2)-alpha-D-Man-(1->6)]-alpha-D-Man-(1->6)]-beta-D-Man-(1->4)-beta-D-GlcNAc-(1->4)-alpha-D-GlcNAc)-L-Asn residue; N(4)-(alpha-D-Glc-(1->3)-alpha-D-Man-(1->2)-alpha-D-Man-(1->2)-alpha-D-Man-(1->3)-[alpha-D-Man-(1->2)-alpha-D-Man-(1->3)-[alpha-D-Man-(1->2)-alpha-D-Man-(1->6)]-alpha-D-Man-(1->6)]-beta-D-Man-(1->4)-beta-D-GlcNAc-(1->4)-beta-D-GlcNAc)-L-Asn residue; N-{alpha-D-Glc-(1->3)-alpha-D-Man-(1->2)-alpha-D-Man-(1->2)-alpha-D-Man-(1->3)-[alpha-D-Man-(1->2)-alpha-D-Man-(1->3)-[alpha-D-Man-(1->2)-alpha-D-Man-(1->6)]-alpha-D-Man-(1->6)]-beta-D-Man-(1->4)-beta-D-GlcNAc-(1->4)-beta-D-GlcNAc}-L-Asn residue; a [glucosyl(mannosyl)9(N-acetylglucosaminyl)2]-L-asparaginyl-[protein]; an N-linked GlcMan9(GlcNAc)2-glycoprotein; an alpha-D-Glc-(1->3)-alpha-D-Man-(1->2)-alpha-D-Man-(1->2)-alpha-D-Man-(1->3)-[alpha-D-Man-(1->2)-alpha-D-Man-(1->3)-[alpha-D-Man-(1->2)-alpha-D-Man-(1->6)]-alpha-D-Man-(1->6)]-beta-D-Man-(1->4)-beta-D-GlcNAc-(1->4)-beta-D-GlcNAc-1-L-asparaginyl-[protein]

MetaCyc GlcMan9GlcNAc2-proteins; ChEBI 59080

Formed in:
- H2O + Glc2Man9GlcNAc2-proteins <=> alpha-D-Glucose + GlcMan9GlcNAc2-proteins (rxn47425)
Consumed in:
- H2O + GlcMan9GlcNAc2-proteins <=> alpha-D-Glucose + Man9GlcNAc2-proteins (rxn40509, EC 3.2.1.207)
- H2O + GlcMan9GlcNAc2-proteins <=> Glcalpha1-3Man + Man8-GlcNAc2-protein-A123B12 (rxn42687, EC 3.2.1.130)